Organism: Arabidopsis thaliana
Source: UbiBrowser, known E3 ligase substrates

Substrates (1):
- ABI5 (Basic-leucine zipper (bZIP) transcription factor family protein): PMID 22199232

E3 family: RING
E3 ubiquitin ligase: KEG (protein kinases;ubiquitin-protein ligase)
